10 reactions in ModelSEED biochemistry, ordered through shared intermediates.

1. NAD + CoA + Acetaldehyde <=> NADH + Acetyl-CoA + H+
  acetaldehyde:NAD+ oxidoreductase (CoA-acetylating), rxn00171; EC 1.2.1.10; dG'0 -4.9 +/- 0.6 kcal/mol (openTECR)
2. Pyruvate + Acetaldehyde <=> 4-Hydroxy-2-oxovalerate
  4-hydroxy-2-oxopentanoate pyruvate-lyase (acetaldehyde-forming), rxn00540; EC 4.1.3.39; dG'0 -2.4 +/- 0.5 kcal/mol (eQuilibrator)
3. 4-Hydroxy-2-oxovalerate <=> H2O + (2Z)-2-hydroxypenta-2,4-dienoate
  unnamed reaction, rxn46208; dG'0 5.1 +/- 0.5 kcal/mol (eQuilibrator)
4. NADH + O2 + H+ + Toluol => H2O + NAD + o-Cresol
  toluene-2-monooxygenase, rxn27335; EC 1.14.13.-
5. NADH + O2 + H+ + o-Cresol => H2O + NAD + 3-Methylcatechol
  methylphenol monooxygenase, rxn20470; EC 1.14.13.-
6. O2 + 3-Methylcatechol => H+ + 2-Hydroxy-6-oxo-hept-2,4-dienoate
  3-Methylcatechol:oxygen 2,3-oxidoreductase(decyclizing), rxn02861; EC 1.13.11.2
7. H2O + 2-Hydroxy-6-oxo-hept-2,4-dienoate => Acetate + H+ + 2-keto-4-pentenoate
  2-hydroxy-6-oxohepta-2,4-dienoate hydrolase, rxn17395; EC 3.7.1.-; dG'0 -18.5 +/- 0.5 kcal/mol (eQuilibrator)
8. H2O + 2-keto-4-pentenoate <=> 4-Hydroxy-2-oxovalerate
  2-keto-4-pentenoate (vinylpyruvate)hydratase, rxn17400; EC 4.2.1.80; dG'0 -0.6 +/- 0.4 kcal/mol (eQuilibrator)
9. O2 + 3-Methylcatechol => H+ + 2-hydroxy-5-methyl-6-oxohexa-2,4-dienoate
  Methylcatechol 2,3-dioxygenase, rxn42937
10. H2O + 2-hydroxy-5-methyl-6-oxohexa-2,4-dienoate => Acetate + H+ + (2Z)-2-hydroxypenta-2,4-dienoate
  unnamed reaction, rxn45338; dG'0 -14.7 +/- 0.7 kcal/mol (eQuilibrator)

Name of this MetaCyc pathway: toluene degradation I (aerobic) (via o-cresol)
Classes: Toluene Degradation; Aromatic Compound Degradation; Degradation/Utilization/Assimilation
Contained in: superpathway of aerobic toluene degradation
Contains: 2-hydroxypenta-2,4-dienoate degradation; toluene degradation to 2-hydroxypentadienoate I (via o-cresol)